Organism: Homo sapiens

Ligands in cell-cell communication lists:
- LINGO1 (Leucine-rich repeat and immunoglobulin-like domain-containing nogo receptor-interacting protein 1): listed by Baccin 2019 (via LIANA), HPMR (via LIANA); most lists have ligand and receptor the other way round

Receptor: OMG
Protein name: Oligodendrocyte-myelin glycoprotein